EC 2.3.2.27: RING-type E3 ubiquitin transferase (BRENDA) (part 4 of 5)
Reaction: S-ubiquitinyl-[E2 ubiquitin-conjugating enzyme]-L-cysteine + [acceptor protein]-L-lysine = [E2 ubiquitin-conjugating enzyme]-L-cysteine + N6-ubiquitinyl-[acceptor protein]-L-lysine

Protein in Rattus norvegicus: Rnf40 (Q8CJB9) (isoform BRE1B) [Chin 2002]; Rnf103 (Q9EPZ8) (isoform Kf-1) [Maruyama 2008]; Rbck1 (Q62921) (isoform RBCK1) [Tatematsu 2008]; Marchf10 (G3XDV3) (alternative splicing generates long RING finger protein March10a, i.e. G3XDV3, and is a short RING finger-less protein March10b) [Iyengar 2011]; Rnf4 (O88846) [Plechanovova 2012]
Substrates and products in Rattus norvegicus: [BRE1B-ubiquitin-carrier protein UbcH8]-S-ubiquitinyl-L-cysteine + [syntaxin1]-L-lysine -> [BRE1B-ubiquitin-carrier protein UbcH8]-L-cysteine + [syntaxin1]-N6-ubiquitinyl-L-lysine (isoform BRE1B binds and recruits the brain-enriched E2 ubiquitin-conjugating enzyme UbcH8 to syntaxin 1 and facilitates the ubiquitination and proteasome-dependent degradation of syntaxin1) [Chin 2002]; [BRCK1-ubiquitin-carrier protein]-S-ubiquitinyl-L-cysteine + [BRCK1]-L-lysine -> [BRCK1-ubiquitin-carrier protein]-L-cysteine + [BRCK1]-N6-ubiquitinyl-L-lysine (the RING1 finger plays an important role in the self-ubiquitination of RBCK1, leading to mono- and slightly diubiquitinated products. Self-ubiquitinated RBCK1 is processed by the proteasomal degradation) [Tatematsu 2008]; S-ubiquitinyl-[Ube2B]-L-cysteine + [March10a]-L-lysine -> [Ube2B]-L-cysteine + N6-ubiquitinyl-[March10a]-L-lysine [Iyengar 2011]
Inhibitors (-) in Rattus norvegicus: E3 ubiquitin ligase activity of isoform RBCK1 is inhibited by interaction with splice variant RBCK2 [Tatematsu 2008]
Function in Rattus norvegicus: metabolism (isoform Kf-1 is a short-lived protein specifically destroyed by the ubiquitin proteasome system) [Maruyama 2008]; metabolism (isoform RBCK1 undergoes efficient phosphorylation by protein kinase Cbeta. The phosphorylated RBCK1 shows no self-ubiquitination activity in vitro. Overexpression of protein kinase Cbeta leads to significant increases in the amounts of intracellular RBCK1, presumably suppressing the proteasomal degradation of RBCK1 through self-ubiquitination) [Tatematsu 2008]; physiological function (the RING-finger domain of March10a exhibits an E3 ubiquitin ligase activity along with the E2 ubiquitin-conjugating enzyme Ube2B. March10a undergoes proteasomal degradation by autoubiquitination in transfected COS7 cells, this activity is abolished upon microtubule disassembly) [Iyengar 2011]
Localisation in Rattus norvegicus: cytosol [Chin 2002]; membrane (membrane-associated) [Chin 2002]; endoplasmic reticulum [Maruyama 2008]; cytoplasm [Iyengar 2011]; flagellum [Iyengar 2011]; microtubule (upon overexpression in COS7 cell) [Iyengar 2011]
Source tissue in Rattus norvegicus: brain (abundantly expressed) [Chin 2002]; heart (abundantly expressed) [Chin 2002]; kidney (abundantly expressed) [Chin 2002]; liver (abundantly expressed) [Chin 2002]; testis (abundantly expressed) [Chin 2002]; cerebral cortex [Maruyama 2008]; hippocampus [Maruyama 2008]; neuron [Maruyama 2008]; expression is absent in epididymal spermatozoa [Iyengar 2011]; spermatid (March10 is specifically expressed in elongating and elongated spermatids) [Iyengar 2011]; testis (predominant expression) [Iyengar 2011]
Post-translational modification in Rattus norvegicus: phosphoprotein (isoform RBCK1 undergoes efficient phosphorylation by protein kinase Cbeta. The phosphorylated RBCK1 shows no self-ubiquitination activity in vitro. Overexpression of protein kinase Cbeta leads to significant increases in the amounts of intracellular RBCK1, presumably suppressing the proteasomal degradation of RBCK1 through self-ubiquitination) [Tatematsu 2008]
Variants in Rattus norvegicus: a RING finger domain deletion mutant does not show ubiquitin ligase activity [Maruyama 2008]
Subunits in Rattus norvegicus: x * 113800, calculated [Chin 2002]; isoform Kf-1 interacts with components of the ER-associated degradation pathway, including Derlin-1 and VCP [Maruyama 2008]
Molecular weight in Rattus norvegicus: 113800 Da (x * 113800, calculated) [Chin 2002]
Crystal structure in Rattus norvegicus: isoform Rnf4 trimeric complex with UbcH5a and ubiquitin. E2 enzyme UbcH5a is linked by an isopeptide bond to ubiquitin. UbcH5a contacts a single protomer of the RING, and ubiquitin is folded back onto the UbcH5a by contacts from both RING protomers. The C-terminal tail of ubiquitin is locked into an active site groove on UbcH5a by an intricate network of interactions, resulting in changes at the UbcH5a active site [Plechanovova 2012]
Cloning in Rattus norvegicus: expression in HEK-293 cell [Maruyama 2008]
Names used in Rattus norvegicus: BRE1B [Chin 2002]; Kf-1 [Maruyama 2008]; ring finger protein 103 [Maruyama 2008]; RNF103 [Maruyama 2008]; RanBP-type and C3HC4-type zinc finger-containing protein 1 [Tatematsu 2008]; RBCK1 [Tatematsu 2008]; MARCH10 [Iyengar 2011]; microtubule-associated E3 ubiquitin ligase isoform 1 [Iyengar 2011]; RING-CH 10 [Iyengar 2011]; RNF190 [Iyengar 2011]; RNF4 [Plechanovova 2012]

Protein in Mus musculus: Rnf180 (Q3U827) (isoform RNF180) [Ogawa 2008]; Rnf220 (Q6PDX6) [Kong 2010]; studied in [Raheja 2014, Suisse 2018]
Substrates and products in Mus musculus: [RNF180-ubiquitin-carrier protein UbcH6]-S-ubiquitinyl-L-cysteine + [Zic2]-L-lysine -> [RNF180-ubiquitin-carrier protein UbcH6]-L-cysteine + [Zic2]-N6-ubiquitinyl-L-lysine (Zic2, belongs to the Zic family nuclear zinc finger proteins) [Ogawa 2008]; [RNF220-ubiquitin-carrier protein]-S-ubiquitinyl-L-cysteine + [RF220]-L-lysine -> [RNF220-ubiquitin-carrier protein]-L-cysteine + [RNF220]-N6-ubiquitinyl-L-lysine (product: isoform RNF220 can bind ubiquitin-conjugating enzyme and mediate auto-ubiquitination of itself) [Kong 2010]; [RNF220-ubiquitin-carrier protein]-S-ubiquitinyl-L-cysteine + [Sin3B]-L-lysine -> [RNF220-ubiquitin-carrier protein]-L-cysteine + [Sin3B]-N6-ubiquitinyl-L-lysine (Sin3B, a global regulator of gene transcription, which serves as an essential scaffold protein of the Sin3/HDAC corepressor complex; product: isoform RNF220 specifically interacts with Sin3B both in vitro and in vivo. Sin3B can be regulated by the ubiquitin-proteasome system. Co-expression of RNF220 and Sin3B promotes the ubiquitination and proteasomal degradation of Sin3B) [Kong 2010]; S-ubiquitinyl-[UbcH5a]-L-cysteine + [p21]-L-lysine -> [UbcH5a]-L-cysteine + N6-ubiquitinyl-[p21]-L-lysine (substrate p21 is a protein necessary for the proliferation of a subset of platelet-derived growth factor-transformed proneural glioma cells; product: UbcH5a is a preferred E2 enzyme for TRIM3-dependent p21 ubiquitination. Ubiquitination is practically eliminated in a p21 K15R/K74R/K91R/K136R quadruple mutant) [Raheja 2014]
Inhibitors (-) in Mus musculus: MLN4924 (Nedd8 activating enzyme (NAE1) inhibitor, interferes with the activation of all cullin E3-ligases) [Suisse 2018]
Function in Mus musculus: physiological function (the RING domain is necessary for TRIM3-induced growth arrest of cells) [Raheja 2014]; physiological function (cullin E3-ligase activity is necessary for entry into the terminal myogenic differentiation program and myotube formation. Cullin inhibition prevents entry into the terminal myogenic differentiation program, and satellite cells treated with inhibitor MLN4924 fail to differentiate. Protein levels of myogenic repressors Bhlhe41 and Id1, but not that of ZBTB38, are mediated through the activity of cullin E3-ligases) [Suisse 2018]
Localisation in Mus musculus: endoplasmic reticulum [Ogawa 2008]; membrane (integral membrane protein) [Ogawa 2008]; nucleus (nuclear envelope) [Ogawa 2008]; cytoplasm (the RING domain is required for proper cellular localization) [Kong 2010]
Source tissue in Mus musculus: brain (of adult and developing animals, particularly in the ventricular layer of the cerebral cortex at embryonic stages) [Ogawa 2008]; kidney [Ogawa 2008]; lens (developing lens) [Ogawa 2008]; testis [Ogawa 2008]; uterus [Ogawa 2008]; C2C12 cell [Suisse 2018]; myoblast (primary myoblast cell) [Suisse 2018]; primary cell [Suisse 2018]
Post-translational modification in Mus musculus: ubiquitination (isoform RNF180 itself is heavily ubiquitinated and degraded by the proteasome) [Ogawa 2008]
Names used in Mus musculus: Rines [Ogawa 2008]; RNF180 [Ogawa 2008]; RNF220 [Kong 2010]; TRIM3 [Raheja 2014]

Protein in Saccharomyces cerevisiae: PRP19 (P32523) (isoform Prp19) [Vander Kooi 2006]; studied in [Eisele 2008]; SSM4 (P40318), HRD1 (Q08109) [Cohen 2015]
Reaction and mechanism in Saccharomyces cerevisiae: [E2 ubiquitin-conjugating enzyme]-S-ubiquitinyl-L-cysteine + [acceptor protein]-L-lysine = [E2 ubiquitin-conjugating enzyme]-L-cysteine + [acceptor protein]-N6-ubiquitinyl-L-lysine (Ubr1 is an ubiquitin ligase, which is able to recignize N-end rule substrates. These substrates occur at two sites, type1 and type-2, specific for reecognition of basic N-terminal amino acid residues and responsible for recognition of bulky hydrophobic amino acid residues of proteins) [Eisele 2008]
Substrates and products in Saccharomyces cerevisiae: degradation of the cytoplasmic misfolded protein DELTAssCL*myc, a derivative of signal sequence delted mutated carboxypeptidase yscY [Eisele 2008]
Function in Saccharomyces cerevisiae: physiological function (protein quality control and subsequent elimination of terminally misfolded proteins is mediated by the ubiquitin-proteasome system. Ubr1, the N-end rule pathway E3 ligase is responsible for targeting misfolded cytoplasmic proteons to proteasomal degradation) [Eisele 2008]; physiological function (in vivo degradation of substrates for integral endoplasmic reticulum membrane E3 ubiquitin ligase Doa10 is inhibitied by mutations in the alpha2 helix of E2 enzyme Ubc7 by preventing the conjugation of donor ubiquitin to the acceptor. Ubiquitin chain formation by mutant Ubc7 is not restored by the E3 enzyme Doa10 RING domain. alpha2 Helix mutations selectively impair the in vivo degradation of Doa10 substrates) [Cohen 2015]; physiological function (in vivo degradation of substrates for integral endoplasmic reticulum membrane E3 ubiquitin ligase Hrd1 is not impaired by mutations within helix alpha2 of ubiquitin-conjugating enzyme Ubc7. Ubiquitin-chain formation by mutant Ubc7 is restored selectively by the E3 enzyme Hrd1 RING domain) [Cohen 2015]
Localisation in Saccharomyces cerevisiae: endoplasmic reticulum [Cohen 2015]
Variants in Saccharomyces cerevisiae: L15E (mutant in U-box domain interface, abrogates U-box dimer formation and is lethal in vivo) [Vander Kooi 2006]; K118R (residue Lys118 is required for Ubc7 activity. Mutant is very poor in assembly of polyubiquitin chains. Lys118 is both essential and sufficient for Doa10-mediated degradation of substrates) [Cohen 2015]
Crystal structure in Saccharomyces cerevisiae: structure of fragment Prp19(1-133), which contains both the N-terminal U-box and central coiled-coil domain, to 1.38 A resolution. The Prp19 U-box domain exists in a dimeric state in the context of intact Prp19. The hydrophobic character of the dimer interface is due to residues Leu15, Ile22, Val51, and Ile53. All four positions are conserved long-chain hydrophobic residues [Vander Kooi 2006]
Names used in Saccharomyces cerevisiae: pre-mRNA-splicing factor 19 [Vander Kooi 2006]; PRP19 [Vander Kooi 2006]; E3 ligase [Eisele 2008]; E3-enzyme [Eisele 2008]; RING-finger ubiquitin ligase Ubr1 [Eisele 2008]; ubiquitin ligase E3 [Eisele 2008]; ubiquitin ligase Ubr1 [Eisele 2008]; UBR1 [Eisele 2008]; Der3 [Cohen 2015]; ERAD-associated E3 ubiquitin-protein ligase DOA10 [Cohen 2015]; ERAD-associated E3 ubiquitin-protein ligase HRD1 [Cohen 2015]; SSM4 [Cohen 2015]

Protein in Capsicum annuum: RING1 (G0T3B3) [Lee 2011]; A0A2Z2GVU4 [Joo 2017]
Substrates and products in Capsicum annuum: ubiquitination activity of the fusion protein CaRING1-maltose-binding protein MBP are not displayed in the absence of E1, E2, E3, ATP or ubiquitin; product: ubiquitination activity of the fusion protein CaRING1-maltose-binding protein MBP is detected using anti-ubiquitin and anti-MBP antibody [Lee 2011]
Function in Capsicum annuum: physiological function (essential for hypersensitive response (HR) production. The CaRING1 expression triggers the hypersensitive cell death response. Transgenic Arabidopsis plants overexpressing CaRING1 also exhibit enhanced bacterial and fungal disease resistance, accompanied by the induction of salicylic acid against pathogen infection) [Lee 2011]; physiological function (DIR1-silenced pepper plants display a drought-tolerant phenotype characterized by a low level of transpirational water loss via increased stomatal closure and elevated leaf temperatures. DIR1-overexpressing Arabidopsis thaliana plants exhibit an abscisic acid-hypersensitive phenotype during the germination stage, but an abscisic acid-hyposensitive phenotype characterized by decreased stomatal closure and reduced leaf temperatures at the adult stage. Adult DIR1-overexpressing plants exhibit a drought-sensitive phenotype characterized by high levels of transpirational water loss) [Joo 2017]
Expression in Capsicum annuum: up-regulated (expression is induced by avirulent Xanthomonas campestris pv vesicatoria infection) [Lee 2011]; down-regulated (expression is suppressed by abscisic acid) [Joo 2017]; up-regulated (expression is induced by drought) [Joo 2017]
Localisation in Capsicum annuum: plasma membrane [Lee 2011]
Source tissue in Capsicum annuum: leaf (expression and ubiquitination of CaRING1 are required to induce cell death effectively in pepper leaves as a pathogen infection response) [Lee 2011]
Molecular weight in Capsicum annuum: 20570 Da (calculated) [Lee 2011]
pH optimum in Capsicum annuum: 7.5 (assay at) [Lee 2011]
Temperature optimum in Capsicum annuum: 30 °C (assay at) [Lee 2011]
pI in Capsicum annuum: 8.86 (calculated) [Lee 2011]
Cloning in Capsicum annuum: expressed in Escherichia coli (BL21) as a fusion protein with maltose-binding protein MBP [Lee 2011]
Purification in Capsicum annuum: recombinant fusion protein CaRING1-maltose-binding protein MBP, cell lysis, affinity chromatography of the the soluble fraction [Lee 2011]
Names used in Capsicum annuum: CaRING1 (gene name, the RING domain belongs to the C3H2C3-type RING-H2 group which are essential for E3 ubiquitin ligase activity in the ubiquitin/26S proteasome system. The complete RING domain is essentiel for ubiquitination activity) [Lee 2011]; E3 ubiquitin ligase RING1 [Lee 2011]; Dir1 [Joo 2017]

Protein in Oryza sativa Japonica Group: studied in [Hwang 2016, Hwang 2017]; GW2 (B9F4Q9) [Shim 2020]
Substrates and products in Oryza sativa Japonica Group: [E2 ubiquitin-conjugating enzyme Ubc10]-S-ubiquitinyl-L-cysteine + [AIR1]-L-lysine -> [E2 ubiquitin-conjugating enzyme Ubc10]-L-cysteine + [AIR1]-N6-ubiquitinyl-L-lysine [Hwang 2016]; [E2 ubiquitin-conjugating enzyme]-S-ubiquitinyl-L-cysteine + [KAT1]-L-lysine -> [E2 ubiquitin-conjugating enzyme]-L-cysteine + [KAT1]-N6-ubiquitinyl-L-lysine [Hwang 2017]
Function in Oryza sativa Japonica Group: physiological function (in Arabidopsis thaliana overexpressing AIR1, the percentage of seedlings with expanded cotyledons is significantly higher in transgenic plants than in control plants in the presence of As-containing media. The root lengths of transgenic plants are significantly greater than those of the control wild-type plants when grown on 150 and 200 microM As-containing mediums, no differences are observed between the plants grown on the control medium) [Hwang 2016]; physiological function (AIR2 interacts with the 3-ketoacyl-CoA thiolase protein KAT1. AIR2 ubiquitinates KAT1 and promotes the degradation of KAT1 via the 26S proteasome degradation pathway. Overexpression of AIR2 in Arabidopsis improves the seed germination and increases the root length under arsenate stress conditions) [Hwang 2017]; physiological function (a knockout mutant shows delayed leaf senescence in the dark with down-regulated expression of senescence-associated genes and chlorophyll degradation genes) [Shim 2020]
Expression in Oryza sativa Japonica Group: up-regulated (AIR1 expression is induced under abiotic stress conditions, including drought, salt, heat, and As exposure) [Hwang 2016]; up-regulated (expression of AIR2 is induced under various abiotic stress conditions, including heat, salt, drought and As exposure) [Hwang 2017]
Localisation in Oryza sativa Japonica Group: vacuole [Hwang 2016]; Golgi apparatus [Hwang 2017]
Source tissue in Oryza sativa Japonica Group: leaf (GW2 positively regulates leaf senescence) [Shim 2020]
Names used in Oryza sativa Japonica Group: AIR1 [Hwang 2016]; Os05g41795 [Hwang 2016]; AIR2 [Hwang 2017]; As-induced RING E3 ligase 2 [Hwang 2017]; GW2 [Shim 2020]

Protein in Nicotiana tabacum: ACRE276 (Q84QD7) (isoform ACRE276) [Yang 2006]; RFP1 (R4SB05) (isoform RFP1) [Shen 2016]
Substrates and products in Nicotiana tabacum: isoform ACRE276 is an E3 ubiquitin ligase requiring an intact U-box domain [Yang 2006]; [ACRE276-RING domain-E3-ubiquitin-carrier protein HubC5B]-S-ubiquitinyl-L-cysteine + [acceptor protein]-L-lysine -> [ACRE276-RING domain-E3-ubiquitin-carrier protein]-L-cysteine + [acceptor protein]-N6-ubiquitinyl-L-lysine (enzyme displays ubiquitination activity in the presence of yeast E1 and human E2 HubC5B) [Yang 2006]; [E2 ubiquitin-conjugating enzyme]-S-ubiquitinyl-L-cysteine + [betaC1 protein]-L-lysine -> [E2 ubiquitin-conjugating enzyme]-L-cysteine + [betaC1 protein]-N6-ubiquitinyl-L-lysine [Shen 2016]
Function in Nicotiana tabacum: physiological function (isoform ACRE276 RNA interference silencing in tobacco results in loss of hypersensitive response specified by Cf resistance genes. ACRE276 RNAi plants are also compromised for hypersensitive response mediated by the tobacco mosaic virus defense elicitor p50) [Yang 2006]; physiological function (RFP1 is a functional RING E3 ubiquitin ligase that mediates ubiquitination of protein betaC1 from Tomato yellow leaf curl China virus-associated betasatellite. betaC1 is ubiquitinated in vivo and degraded by the plant 26S proteasome. After viral infection, plants overexpressing RFP1 develop attenuated symptoms, whereas plants with silenced expression of RFP1 show severe symptoms) [Shen 2016]
Expression in Nicotiana tabacum: up-regulated (expression of isoform ACRE276 is transiently induced in wounded leaves within 15 min, but upon Avr9 elicitor treatment, this upregulation is enhanced and maintained until cell death onset) [Yang 2006]; up-regulated (expression of RFP1 is induced by protein betaC1 from Tomato yellow leaf curl China virus-associated betasatellite) [Shen 2016]
Source tissue in Nicotiana tabacum: leaf (isoform ACRE276 is transiently induced in wounded leaves) [Yang 2006]; leaf [Shen 2016]
Cloning in Nicotiana tabacum: expression in Eschericia coli [Yang 2006]
Names used in Nicotiana tabacum: ACRE276 [Yang 2006]; Avr9/Cf-9 rapidly elicited protein 276 [Yang 2006]; RFP1 [Shen 2016]

Protein in Solanum pimpinellifolium: studied in [Qi 2016]
Substrates and products in Solanum pimpinellifolium: [E2 ubiquitin-conjugating enzyme UBCh5b]-S-ubiquitinyl-L-cysteine + [Ring]-L-lysine -> [E2 ubiquitin-conjugating enzyme UBCh5b]-L-cysteine + [Ring]-N6-ubiquitinyl-L-lysine [Qi 2016]
Function in Solanum pimpinellifolium: physiological function (enzyme is an E3 ubiquitin ligase and the RING finger conserved region is required for its activity. Silencing of Ring leads to increased sensitivity to salt stress in wild tomato. Overexpression of Ring in Arabidopsis thaliana results in enhanced salt tolerance during seed germination and early seedling development) [Qi 2016]
Expression in Solanum pimpinellifolium: down-regulated (expression is repressed by low temperature) [Qi 2016]; up-regulated (expression is upregulated by salt, drought and osmotic stresses) [Qi 2016]
Localisation in Solanum pimpinellifolium: endoplasmic reticulum [Qi 2016]
Source tissue in Solanum pimpinellifolium: cotyledon (in young seedlings, the transcript level in hypocotyl is 3fold higher than that in cotyledon. In mature plants, the expression of is much higher in old organs, such as old cotyledons, old roots, old leaves and old stems, than in younger organs) [Qi 2016]; flower (transcript abundance is much higher in the flowers and fresh seeds than in vegetative organs) [Qi 2016]; hypocotyl (in young seedlings, the transcript level in hypocotyl is 3fold higher than that in cotyledon) [Qi 2016]; root (in mature plants, the expression of is much higher in old organs, such as old cotyledons, old roots, old leaves and old stems, than in younger organs) [Qi 2016]; seed (transcript abundance is much higher in the flowers and fresh seeds than in vegetative organs) [Qi 2016]; stem (in mature plants, the expression of is much higher in old organs, such as old cotyledons, old roots, old leaves and old stems, than in younger organs) [Qi 2016]
Subunits in Solanum pimpinellifolium: x * 17230, calculated from sequence [Qi 2016]
Cloning in Solanum pimpinellifolium: expression in Escherichia coli [Qi 2016]
Names used in Solanum pimpinellifolium: Ring [Qi 2016]

Protein in Vitis pseudoreticulata: Chinese wild grapevine, cultivar Carignane [Yu 2013]
Natural substrates and products in Vitis pseudoreticulata: S-ubiquitinyl-[E2 ubiquitin-conjugating enzyme]-L-cysteine + [acceptor protein]-L-lysine -> [E2 ubiquitin-conjugating enzyme]-L-cysteine + N6-ubiquitinyl-[acceptor protein]-L-lysine [Yu 2013]
Function in Vitis pseudoreticulata: physiological function (the enzyme activates plant defense responses by inducing proteolysis of the VpWRKY11 transcription factor. Enzyme overexpression in Arabidopsis confers enhanced resistance to the pathogens Golovinomyces cichoracearum and Pseudomonas syringae pv. tomato DC3000) [Yu 2013]
Expression in Vitis pseudoreticulata: up-regulated (enzyme expression is induced by powdery mildew) [Yu 2013]
Localisation in Vitis pseudoreticulata: cell membrane [Yu 2013]; cytoplasm [Yu 2013]; nucleus [Yu 2013]
Subunits in Vitis pseudoreticulata: x * 26970, calculated from amino acid sequence [Yu 2013]
Molecular weight in Vitis pseudoreticulata: 26970 Da (x * 26970, calculated from amino acid sequence) [Yu 2013]
pI in Vitis pseudoreticulata: 5.6 (calculated from amino acid sequence) [Yu 2013]
Cloning in Vitis pseudoreticulata: expressed in onion epidermal cells and Arabidopsis thaliana [Yu 2013]
Names used in Vitis pseudoreticulata: E3 ubiquitin ligase Erysiphe necator-induced RING finger protein 1 [Yu 2013]; EIRP1 [Yu 2013]

Protein in Glycine max: RFP1 (C6EUD3) (isoform RFP1) [Du 2010]
Substrates and products in Glycine max: [RFP1-ubiquitin-carrier protein E2]-S-ubiquitinyl-L-cysteine + [RFP1]-L-lysine -> [RFP1-ubiquitin-carrier protein E2]-L-cysteine + [RFP1]-N6-ubiquitinyl-L-lysine (in the presence of ubiquitin, ATP, rabbit E1, human E2 and recombinant isoform RFP1, accumulation of high molecular weight ubiquitinated RFP1 is detected, indicating its ability to autoubiquitinate) [Du 2010]
Expression in Glycine max: down-regulated (trancription is downregulated by cold and drought treatments) [Du 2010]; up-regulated (trancription is upregulated by abscisic acid and salt stress) [Du 2010]
Localisation in Glycine max: membrane (the protein contains a RING-H2 motif and an N-terminal transmembrane domain) [Du 2010]
Source tissue in Glycine max: transcript is detected in all organs analyzed [Du 2010]
Variants in Glycine max: C194S (mutation in highly conserved residue, loss of ubiqitin ligase activity) [Du 2010]; C197S (mutation in highly conserved residue, loss of ubiqitin ligase activity) [Du 2010]
Subunits in Glycine max: x * 43118, calculated [Du 2010]
Molecular weight in Glycine max: 43118 Da (x * 43118, calculated) [Du 2010]
pI in Glycine max: 6.8 (calculated) [Du 2010]
Names used in Glycine max: RFP1 [Du 2010]

Protein in Solanum lycopersicum: studied in [Yang 2006]
Substrates and products in Solanum lycopersicum: isoform ACRE276 is an E3 ubiquitin ligase requiring an intact U-box domain [Yang 2006]; [ACRE276-RING domain-E3-ubiquitin-carrier protein HubC5B]-S-ubiquitinyl-L-cysteine + [acceptor protein]-L-lysine -> [ACRE276-RING domain-E3-ubiquitin-carrier protein]-L-cysteine + [acceptor protein]-N6-ubiquitinyl-L-lysine (enzyme displays ubiquitination activity in the presence of yeast E1 and human E2 HubC5B) [Yang 2006]
Function in Solanum lycopersicum: physiological function (silencing isoform ACRE276 leads to breakdown of Cf-9specified resistance against Cladosporium fulvum leaf mold) [Yang 2006]
Cloning in Solanum lycopersicum: expression in Eschericia coli [Yang 2006]
Names used in Solanum lycopersicum: ACRE276 [Yang 2006]; Avr9/Cf-9 rapidly elicited protein 276 [Yang 2006]

Protein in Prunus persica: studied in [Li 2020]
Function in Prunus persica: physiological function (the expression of transcription factor WRKY22 and RING-type ubiquitin ligase HOS1 is upregulated in the priming resistance of peach fruit against Rhizopus stolonifer. The two proteins physically interact in vivo) [Li 2020]
Localisation in Prunus persica: nucleus [Li 2020]
Source tissue in Prunus persica: fruit [Li 2020]
Names used in Prunus persica: HOS1 [Li 2020]

Protein in Danio rerio: Q7ZTZ6 (isoform CHIP) [Xu 2008]
Crystal structure in Danio rerio: 2.9 A crystal structure of the ubiquitin ligase CHIP U-box domain complexed with UbcH5a. CHIP binds to UbcH5 and Ubc13 through similar specificity determinants located on the long loops and central helix of the CHIP U-box, and on the N-terminal helix and loops L4 and L7 of its cognate E2 enzymes including a key S-P-A motif. The determinants make different relative contributions to the overall interactions between CHIP and the two E2 enzymes. CHIP undergoes auto-ubiquitination by UbcH5 but not by Ubc13-Uev1a. Instead, CHIP drives the formation of unanchored polyubiquitin by Ubc13-Uev1a. CHIP also interacts productively with the class III E2 enzyme Ube2e2 [Xu 2008]
Names used in Danio rerio: CHIP [Xu 2008]; STIP1 homology and U-Box containing protein 1 [Xu 2008]

Protein in Human gammaherpesvirus 8: K3 (P90495) [Dodd 2004]
Crystal structure in Human gammaherpesvirus 8: the K3 N-terminal domain is a variant member of the RING domain family and not a plant homeodomain. The domain interacts with the cellular ubiquitin-conjugating enzymes UbcH5A to -C and UbcH13, which dock to the equivalent surface as on classical cellular RING domains. May be involved in catalyzing Lys63-linked ubiquitination [Dodd 2004]
Names used in Human gammaherpesvirus 8: E3 ubiquitin-protein ligase MIR1 [Dodd 2004]; ubiquitin-protein ligase K3 [Dodd 2004]

References:
[Chin 2002] Chin, L.S.; Vavalle, J.P.; Li, L. Staring, a novel E3 ubiquitin-protein ligase that targets syntaxin 1 for degradation (2002), J. Biol. Chem., 277, 35071-35079.
[Vander Kooi 2006] Vander Kooi, C.W.; Ohi, M.D.; Rosenberg, J.A.; Oldham, M.L.; Newcomer, M.E.; Gould, K.L.; Chazin, W.J. The Prp19 U-box crystal structure suggests a common dimeric architecture for a class of oligomeric E3 ubiquitin ligases (2006), Biochemistry, 45, 121-130.
[Yang 2006] Yang, C.W.; Gonzalez-Lamothe, R.; Ewan, R.A.; Rowland, O.; Yoshioka, H.; Shenton, M.; Ye, H.; ODonnell, E.; Jones, J.D.; Sadanandom, A. The E3 ubiquitin ligase activity of Arabidopsis PLANT U-BOX17 and its functional tobacco homolog ACRE276 are required for cell death and defense (2006), Plant Cell, 18, 1084-1098.
[Maruyama 2008] Maruyama, Y.; Yamada, M.; Takahashi, K.; Yamada, M. Ubiquitin ligase Kf-1 is involved in the endoplasmic reticulum-associated degradation pathway (2008), Biochem. Biophys. Res. Commun., 374, 737-741.
[Xu 2008] Xu, Z.; Kohli, E.; Devlin, K.I.; Bold, M.; Nix, J.C.; Misra, S. Interactions between the quality control ubiquitin ligase CHIP and ubiquitin conjugating enzymes (2008), BMC Struct. Biol., 8, 26.
[Ogawa 2008] Ogawa, M.; Mizugishi, K.; Ishiguro, A.; Koyabu, Y.; Imai, Y.; Takahashi, R.; Mikoshiba, K.; Aruga, J. Rines/RNF180, a novel RING finger gene-encoded product, is a membrane-bound ubiquitin ligase (2008), Genes Cells, 13, 397-409.
[Tatematsu 2008] Tatematsu, K.; Yoshimoto, N.; Okajima, T.; Tanizawa, K.; Kuroda, S. Identification of ubiquitin ligase activity of RBCK1 and its inhibition by splice variant RBCK2 and protein kinase Cbeta (2008), J. Biol. Chem., 283, 11575-11585.
[Eisele 2008] Eisele, F.; Wolf, D.H. Degradation of misfolded protein in the cytoplasm is mediated by the ubiquitin ligase Ubr1 (2008), FEBS Lett., 582, 4143-4146.
[Lee 2011] Lee, D.H.; Choi, H.W.; Hwang, B.K. The pepper E3 ubiquitin ligase RING1 gene, CaRING1, is required for cell death and the salicylic acid-dependent defense response (2011), Plant Physiol., 156, 2011-2025.
[Kong 2010] Kong, Q.; Zeng, W.; Wu, J.; Hu, W.; Li, C.; Mao, B. RNF220, an E3 ubiquitin ligase that targets Sin3B for ubiquitination (2010), Biochem. Biophys. Res. Commun., 393, 708-713.
[Du 2010] Du, Q.; Cui, W.; Zhang, C.; Yu, D. GmRFP1 encodes a previously unknown RING-type E3 ubiquitin ligase in soybean (Glycine max) (2010), Mol. Biol. Rep., 37, 685-693.
[Raheja 2014] Raheja, R.; Liu, Y.; Hukkelhoven, E.; Yeh, N.; Koff, A. The ability of TRIM3 to induce growth arrest depends on RING-dependent E3 ligase activity (2014), Biochem. J., 458, 537-545.
[Dodd 2004] Dodd, R.; Allen, M.; Brown, S.; Sanderson, C.; Duncan, L.; Lehner, P.; Bycroft, M.; Read, R. Solution structure of the Kaposis sarcoma-associated herpesvirus K3 N-terminal domain reveals a novel E2-binding C4HC3-type RING domain (2004), J. Biol. Chem., 279, 53840-53847.
[Iyengar 2011] Iyengar, P.V.; Hirota, T.; Hirose, S.; Nakamura, N. Membrane-associated RING-CH 10 (MARCH10 protein) is a microtubule-associated E3 ubiquitin ligase of the spermatid flagella (2011), J. Biol. Chem., 286, 39082-39090.
[Plechanovova 2012] Plechanovova, A.; Jaffray, E.G.; Tatham, M.H.; Naismith, J.H.; Hay, R.T. Structure of a RING E3 ligase and ubiquitin-loaded E2 primed for catalysis (2012), Nature, 489, 115-120.
[Cohen 2015] Cohen, I.; Wiener, R.; Reiss, Y.; Ravid, T. Distinct activation of an E2 ubiquitin-conjugating enzyme by its cognate E3 ligases (2015), Proc. Natl. Acad. Sci. USA, 112, E625-E632.
[Yu 2013] Yu, Y.; Xu, W.; Wang, J.; Wang, L.; Yao, W.; Yang, Y.; Xu, Y.; Ma, F.; Du, Y.; Wang, Y. The Chinese wild grapevine (Vitis pseudoreticulata) E3 ubiquitin ligase Erysiphe necator-induced RING finger protein 1 (EIRP1) activates plant defense responses by inducing proteolysis of the VpWRKY11 transcription factor (2013), New Phytol., 200, 834-846.
[Suisse 2018] Suisse, A.; Bekes, M.; Huang, T.T.; Treisman, J.E. The COP9 signalosome inhibits Cullin-RING E3 ubiquitin ligases independently of its deneddylase activity (2018), Fly, 12, 118-126 .
[Joo 2017] Joo, H.; Lim, C.; Han, S.; Lee, S. The pepper RING finger E3 ligase, CaDIR1, regulates the drought stress response via ABA-mediated signaling (2017), Front. Plant Sci., 8, 690 .
[Hwang 2016] Hwang, S.; Park, H.; Han, A.; Jang, C. Molecular characterization of Oryza sativa arsenic-induced RING E3 ligase 1 (OsAIR1) Expression patterns, localization, functional interaction, and heterogeneous overexpression (2016), J. Plant Physiol., 191, 140-148 .
[Shen 2016] Shen, Q.; Hu, T.; Bao, M.; Cao, L.; Zhang, H.; Song, F.; Xie, Q.; Zhou, X. Tobacco RING E3 ligase NtRFP1 mediates ubiquitination and proteasomal degradation of a geminivirus-encoded betaC1 (2016), Mol. Plant, 9, 911-925 .
[Hwang 2017] Hwang, S.G.; Chapagain, S.; Han, A.R.; Park, Y.C.; Park, H.M.; Kim, Y.H.; Jang, C.S. Molecular characterization of rice arsenic-induced RING finger E3 ligase 2 (OsAIR2) and its heterogeneous overexpression in Arabidopsis thaliana (2017), Physiol. Plant., 161, 372-384 .
[Qi 2016] Qi, S.; Lin, Q.; Zhu, H.; Gao, F.; Zhang, W.; Hua, X. The RING finger E3 Ligase SpRing is a positive regulator of salt stress signaling in salt-tolerant wild tomato species (2016), Plant Cell Physiol., 57, 528-539 .
[Li 2020] Li, C.; Wang, J.; Ji, N.; Lei, C.; Zhou, D.; Zheng, Y.; Wang, K. PpHOS1, a RING E3 ubiquitin ligase, interacts with PpWRKY22 in the BABA-induced priming defense of peach fruit against Rhizopus stolonifer (2020), Postharvest Biol. Technol., 159, 111029 .
[Shim 2020] Shim, K.C.; Kim, S.H.; Jeon, Y.A.; Lee, H.S.; Adeva, C.; Kang, J.W.; Kim, H.J.; Tai, T.H.; Ahn, S.N. A RING-Type E3 ubiquitin ligase, OsGW2, controls chlorophyll content and dark-induced senescence in rice (2020), Int. J. Mol. Sci., 21, 1704.